Biosynthesis of secondary metabolites (KEGG pathway; reactions matched in BKMS-react) (part 5 of 17)

- agmatine N4-coumaroyltransferase (EC 2.3.1.64) [Arabidopsis thaliana ACT]; no enzyme assigned: 4-coumaroyl-CoA + agmatine = CoA + N-(4-guanidinobutyl)-4-hydroxycinnamamide
   note: natural substrates
   ids: KEGG R01617; MetaCyc AGMATINE-N4-COUMAROYLTRANSFERASE-RXN; SABIO-RK 1762; BRENDA BR44065
- acridone synthase (EC 2.3.1.159); chalcone synthase (EC 2.3.1.74) [Arabidopsis thaliana CHS; Bacillus subtilis subsp. subtilis str. 168 bcsA]: 3 malonyl-CoA + 4-coumaroyl-CoA = 4 CoA + naringenin chalcone + 3 CO2
   note: multi-step reaction; natural substrates, multi-step reaction
   ids: KEGG R01613; MetaCyc NARINGENIN-CHALCONE-SYNTHASE-RXN; SABIO-RK 1758; BRENDA BR44076
-  (EC 2.3.1); tetrahydrodipicolinate N-acetyltransferase (EC 2.3.1.89) [Bacillus subtilis subsp. subtilis str. 168 dapH]: 2,3,4,5-Tetrahydrodipicolinate + Acetyl-CoA + H2O <=> N-Acetyl-L-2-amino-6-oxopimelate + CoA
   note: natural substrates
   ids: KEGG R04364; MetaCyc 2.3.1.89-RXN; BRENDA BR44091
- acetyl-CoA C-myristoyltransferase (EC 2.3.1.155) [Homo sapiens SCP2, ACAA1; Mus musculus Scp2, Acaa1a, Acaa1b]; acetyl-CoA C-acyltransferase (EC 2.3.1.16) [Homo sapiens HADHB, SCP2, ACAA1, ACAA2; Mus musculus Hadhb, Scp2, Acaa1a, Acaa1b, Acaa2; Saccharomyces cerevisiae S288C POT1; Escherichia coli K-12 fadA, fadI; Arabidopsis thaliana KAT1, PED1, KAT5; Bacillus subtilis subsp. subtilis str. 168 fadA]; [acyl-carrier-protein] S-acetyltransferase (EC 2.3.1.38) [Homo sapiens FASN; Mus musculus Fasn; Saccharomyces cerevisiae S288C FAS1]; acetyl-CoA C-acetyltransferase (EC 2.3.1.9) [Homo sapiens ACAT2, ACAA1, ACAT1, ACAA2; Mus musculus Acat2, Acaa1a, Acaa1b, Acat1, Acaa2; Saccharomyces cerevisiae S288C ERG10; Escherichia coli K-12 atoB, yqeF; Arabidopsis thaliana ACCT1, ACCT2; Bacillus subtilis subsp. subtilis str. 168 mmgA]; hydroxymethylglutaryl-CoA reductase (NADPH) (EC 1.1.1.34) [Homo sapiens HMGCR; Mus musculus Hmgcr; Saccharomyces cerevisiae S288C HMG1, HMG2; Arabidopsis thaliana HMG1, HMG2]: 2 acetyl-CoA = CoA + acetoacetyl-CoA
   note: natural substrates
   ids: KEGG R00238; MetaCyc ACETYL-COA-ACETYLTRANSFER-RXN; SABIO-RK 531; BRENDA BR44092
- sinapoylglucose-choline O-sinapoyltransferase (EC 2.3.1.91) [Arabidopsis thaliana SCPL19]: 1-O-sinapoyl-beta-D-glucose + choline = D-glucose + sinapoylcholine
   note: natural substrates
   ids: KEGG R03075; MetaCyc 2.3.1.91-RXN; BRENDA BR44094,BS375549
- sinapoylglucose-malate O-sinapoyltransferase (EC 2.3.1.92) [Arabidopsis thaliana SCPL8]: 1-O-sinapoyl-beta-D-glucose + (S)-malate = D-glucose + sinapoyl-(S)-malate
   note: natural substrates
   ids: KEGG R03323; MetaCyc 2.3.1.92-RXN; BRENDA BR44095
- 6-deoxyerythronolide-B synthase (EC 2.3.1.94): propanoyl-CoA + 6 (2S)-methylmalonyl-CoA + 6 NADPH + 6 H+ = 6-deoxyerythronolide B + 7 CoA + 6 CO2 + H2O + 6 NADP+
   note: EryA MegA   multi-step reaction; natural substrates, multi-step reaction
   ids: KEGG R00918; MetaCyc ERYTHRONOLIDE-SYNTHASE-RXN; BRENDA BR44097
- pinosylvin synthase (EC 2.3.1.146); trihydroxystilbene synthase (EC 2.3.1.95): 3 malonyl-CoA + 4-coumaroyl-CoA = 4 CoA + trans-resveratrol + 4 CO2
   note: multi-step reaction; natural substrates, multi-step reaction
   ids: KEGG R01614; MetaCyc RXN-87; BRENDA BR44098
- cyanoalanine nitrilase (EC 3.5.5.4) [Arabidopsis thaliana NIT4]; 3-Cyanoalanine hydratase (EC 4.2.1.65) [Arabidopsis thaliana NIT4]: L-Asparagine = 3-cyanoalanine + H2O
   note: natural substrates
   ids: KEGG R01267; MetaCyc 3-CYANOALANINE-HYDRATASE-RXN; SABIO-RK 1484; BRENDA BR441
- citrate (Si)-synthase (EC 2.3.3.1) [Homo sapiens CS; Mus musculus Cs; Saccharomyces cerevisiae S288C CIT1, CIT3]; homocitrate synthase (EC 2.3.3.14) [Saccharomyces cerevisiae S288C LYS20, LYS21]; citrate synthase (unknown stereospecificity) (EC 2.3.3.16) [Saccharomyces cerevisiae S288C CIT2; Escherichia coli K-12 gltA, prpC; Arabidopsis thaliana CSY1, CSY2, CSY3, CSY4, CSY5; Bacillus subtilis subsp. subtilis str. 168 citZ, citA, mmgD]; citrate (Re)-synthase (EC 2.3.3.3): acetyl-CoA + H2O + oxaloacetate = citrate + CoA
   note: (pro-S)-carboxymethyl-forming (ec 2.3.3.1)   (pro-R)-carboxymethyl-forming (ec 2.3.3.3)   unknown stereospecificity (ec 2.3.3.16); The mammalian citrate synthase is located solely in the mitochondrial matrix. Citrate enters the mitochondrial matrix to react with the enzyme. Experiments done in rat liver indicate that this reaction is physiologically irreversible |CITS: [7060582]|. The reaction occurs in peroxisome in fungi |CITS: [1897942]| and plants |CITS: [15923350]| and in bacterial cytosol |CITS: [4211224]|.; natural substrates
   ids: KEGG R00351; MetaCyc CITSYN-RXN; SABIO-RK 267; BRENDA BR44118
- hydroxymethylglutaryl-CoA synthase (EC 2.3.3.10) [Homo sapiens HMGCS1, HMGCS2; Mus musculus Hmgcs1, Hmgcs2; Saccharomyces cerevisiae S288C ERG13; Arabidopsis thaliana HMGS]: acetyl-CoA + H2O + acetoacetyl-CoA = (S)-3-hydroxy-3-methylglutaryl-CoA + CoA
   note: possibly two-step reaction (acetoacetyl-CoA-lyase, thioester-hydrolysing); natural substrates
   ids: KEGG R01978; MetaCyc HYDROXYMETHYLGLUTARYL-COA-SYNTHASE-RXN; SABIO-RK 2021; BRENDA BR44119
- homocitrate synthase (EC 2.3.3.14) [Saccharomyces cerevisiae S288C LYS20, LYS21]: acetyl-CoA + H2O + 2-oxoglutarate = (2R)-2-hydroxybutane-1,2,4-tricarboxylate + CoA
   note: natural substrates
   ids: KEGG R00271; MetaCyc HOMOCITRATE-SYNTHASE-RXN; SABIO-RK 532; BRENDA BR44122,BS321812
- ATP citrate synthase (EC 2.3.3.8) [Homo sapiens ACLY; Mus musculus Acly; Arabidopsis thaliana ACLA-1, ACLA-2, ACLA-3, ACLB-1, ACLB-2]: ADP + phosphate + acetyl-CoA + oxaloacetate = ATP + citrate + CoA
   note: multi-step reaction (see R01322+R00354); natural substrates, multi-step reaction
   ids: KEGG R00352; MetaCyc ATP-CITRATE-PRO-S--LYASE-RXN; SABIO-RK 266; BRENDA BR44130
- coniferyl-alcohol glucosyltransferase (EC 2.4.1.111) [Arabidopsis thaliana UGT72E2, UGT72E3]: UDP-glucose + coniferyl alcohol = UDP + coniferin
   note: natural substrates
   ids: KEGG R02594; MetaCyc 2.4.1.111-RXN; SABIO-RK 2500; BRENDA BR44141
- alcohol O-cinnamoyltransferase (EC 2.3.1.152); sinapate 1-glucosyltransferase (EC 2.4.1.120) [Arabidopsis thaliana UGT84A1, UGT84A2, UGT84A3, UGT84A4]; hydroxycinnamate 4-beta-glucosyltransferase (EC 2.4.1.126) [Arabidopsis thaliana UGT72E2, UGT72E3]; gallate 1-beta-glucosyltransferase (EC 2.4.1.136); cinnamate beta-D-glucosyltransferase (EC 2.4.1.177) [Arabidopsis thaliana UGT84A1, UGT84A3, UGT84A4]; flavone 7-O-beta-glucosyltransferase (EC 2.4.1.81): UDP-alpha-D-glucose + sinapate = UDP + 1-O-sinapoyl-beta-D-glucose
   note: ec 2.4.1.120 forms only glucose esters   ec 2.4.1.126 forms a mixture of glucose esters and 4-glucosides (see R08533); natural substrates
   ids: KEGG R02380; MetaCyc SINAPATE-1-GLUCOSYLTRANSFERASE-RXN; BRENDA BR44149
- coniferyl-alcohol glucosyltransferase (EC 2.4.1.111) [Arabidopsis thaliana UGT72E2, UGT72E3]; hydroxycinnamate 4-beta-glucosyltransferase (EC 2.4.1.126) [Arabidopsis thaliana UGT72E2, UGT72E3]; scopoletin glucosyltransferase (EC 2.4.1.128); isoflavone 7-O-glucosyltransferase (EC 2.4.1.170) [Homo sapiens UGT3A1, UGT3A2; Mus musculus Ugt3a1, Ugt3a2]; hydroquinone glucosyltransferase (EC 2.4.1.218) [Arabidopsis thaliana UGT72B1]; flavonol 7-O-beta-glucosyltransferase (EC 2.4.1.237) [Arabidopsis thaliana UGT71C1, UGT71C4, UGT73B2, UGT74F1, UGT76E12, UGT89B1]; phenol beta-glucosyltransferase (EC 2.4.1.35); acylphloroglucinol glucosyltransferase (EC 2.4.1.358): UDP-glucose + scopoletin = UDP + scopolin
   note: natural substrates
   ids: KEGG R03594; MetaCyc SCOPOLETIN-GLUCOSYLTRANSFERASE-RXN; BRENDA BR44152
- vomilenine glucosyltransferase (EC 2.4.1.219): UDP-glucose + vomilenine = UDP + raucaffricine
   note: natural substrates
   ids: KEGG R05882; MetaCyc 2.4.1.219-RXN; BRENDA BR44195
- linamarin synthase (EC 2.4.1.63): UDP-glucose + 2-hydroxy-2-methylpropanenitrile = UDP + linamarin
   note: UGT85K2/K3/K4/K5; natural substrates
   ids: KEGG R03625; MetaCyc LINAMARIN-SYNTHASE-RXN; BRENDA BR44240
- alpha,alpha-trehalose phosphorylase (EC 2.4.1.64): alpha,alpha-trehalose + phosphate = D-glucose + beta-D-glucose 1-phosphate
   note: natural substrates
   ids: KEGG R02727,R06053; MetaCyc ALPHAALPHA-TREHALOSE-PHOSPHORYLASE-RXN; BRENDA BR44241,BS399948
- cyanohydrin beta-glucosyltransferase (EC 2.4.1.85): UDP-alpha-D-glucose + (S)-4-hydroxymandelonitrile = UDP + (S)-4-hydroxymandelonitrile beta-D-glucoside
   note: natural substrates
   ids: KEGG R04296; MetaCyc RXN-743; BRENDA BR44255
- amidophosphoribosyltransferase (EC 2.4.2.14) [Homo sapiens PPAT; Mus musculus Ppat; Saccharomyces cerevisiae S288C ADE4; Escherichia coli K-12 purF; Arabidopsis thaliana ASE1, ASE2, ASE3; Bacillus subtilis subsp. subtilis str. 168 purF]: 5-phospho-beta-D-ribosylamine + diphosphate + L-glutamate = L-glutamine + 5-phospho-alpha-D-ribose 1-diphosphate + H2O
   note: natural substrates
   ids: KEGG R01072; MetaCyc PRPPAMIDOTRANS-RXN; SABIO-RK 114; BRENDA BR44270
- adenylate dimethylallyltransferase (ADP/ATP-dependent) (EC 2.5.1.112) [Arabidopsis thaliana IPT1, IPT3, IPT4, IPT5, IPT6, IPT7, IPT8]; adenylate dimethylallyltransferase (EC 2.5.1.27) [Arabidopsis thaliana IPT1]: dimethylallyl diphosphate + AMP = diphosphate + N6-(dimethylallyl)adenosine 5'-phosphate
   note: natural substrates
   ids: KEGG R04038; MetaCyc RXN-4307; SABIO-RK 3773; BRENDA BR44282
- hydroxymethylbilane synthase (EC 2.5.1.61) [Homo sapiens HMBS; Mus musculus Hmbs; Saccharomyces cerevisiae S288C HEM3; Escherichia coli K-12 hemC; Arabidopsis thaliana HEMC; Bacillus subtilis subsp. subtilis str. 168 hemC]: 4 porphobilinogen + H2O = hydroxymethylbilane + 4 NH3
   note: multi-step reaction; natural substrates, multi-step reaction
   ids: KEGG R00084; MetaCyc OHMETHYLBILANESYN-RXN; SABIO-RK 669; BRENDA BR44288
- taxadiene synthase (EC 4.2.3.17): geranylgeranyl diphosphate = taxa-4,11-diene + diphosphate
   note: natural substrates
   ids: KEGG R06305; MetaCyc 4.2.3.17-RXN; BRENDA BR44341
- ent-kaurene synthase (EC 4.2.3.19) [Arabidopsis thaliana GA2]; ent-copalyl diphosphate synthase (EC 5.5.1.13) [Arabidopsis thaliana GA1]: ent-copalyl diphosphate = ent-kaurene + diphosphate
   note: multi-step reaction   following after R02068; natural substrates, multi-step reaction
   ids: KEGG R05092; MetaCyc 4.2.3.19-RXN; BRENDA BR44342,BS323512,BS444312
- isopenicillin-N epimerase (EC 5.1.1.17): isopenicillin N = penicillin N
   note: natural substrates
   ids: KEGG R04147; MetaCyc 5.1.1.17-RXN; BRENDA BR44345,BS323502
- isochorismate synthase (EC 5.4.4.2) [Escherichia coli K-12 entC, menF; Arabidopsis thaliana ICS1, ICS2; Bacillus subtilis subsp. subtilis str. 168 dhbC, menF]: chorismate = isochorismate
   note: natural substrates
   ids: KEGG R01717; MetaCyc ISOCHORSYN-RXN; SABIO-RK 1829; BRENDA BR44348
- uroporphyrinogen-III synthase (EC 4.2.1.75) [Homo sapiens UROS; Mus musculus Uros; Saccharomyces cerevisiae S288C HEM4; Escherichia coli K-12 hemD; Arabidopsis thaliana UROS; Bacillus subtilis subsp. subtilis str. 168 hemD]: hydroxymethylbilane = uroporphyrinogen III + H2O
   note: natural substrates
   ids: KEGG R03165; MetaCyc UROGENIIISYN-RXN; BRENDA BR452
- (S)-norcoclaurine synthase (EC 4.2.1.78): 4-hydroxyphenylacetaldehyde + dopamine = (S)-norcoclaurine + H2O
   note: multi-step reaction; natural substrates, multi-step reaction
   ids: KEGG R04305; MetaCyc S-NORLAUDANOSOLINE-SYNTHASE-RXN; BRENDA BR455
- tyrosine N-monooxygenase (EC 1.14.14.36); no enzyme assigned: N,N-dihydroxy-L-tyrosine = (E)-[4-hydroxyphenylacetaldehyde oxime] + CO2 + H2O
   note: second step of two-step reaction (R04460+R07190 or R06585), following after R04460   and last step of three-step reaction (see R10671, R00730+R04460+R07190); natural substrates
   ids: KEGG R07190; MetaCyc RXN-7749; BRENDA BR47357
- trihydroxypterocarpan dimethylallyltransferase (EC 2.5.1.36): dimethylallyl diphosphate + (6aS,11aS)-3,6a,9-trihydroxypterocarpan = diphosphate + 4-dimethylallyl-(6aS,11aS)-3,6a,9-trihydroxypterocarpan
   note: natural substrates
   ids: KEGG R07272; MetaCyc RXN-4509; BRENDA BR47362
- leucoanthocyanidin reductase (EC 1.17.1.3): (2R,3S)-catechin + NADP+ + H2O = 2,3-trans-3,4-cis-leucocyanidin + NADPH + H+
   note: leucoanthocyanidin reductase   possibly intermediate (quinone methide); natural substrates
   ids: KEGG R06532; MetaCyc RXN-1484; BRENDA BR47371
- 2-isopropylmalate synthase (EC 2.3.3.13) [Saccharomyces cerevisiae S288C LEU4, LEU9; Escherichia coli K-12 leuA; Arabidopsis thaliana IPMS1, IPMS2; Bacillus subtilis subsp. subtilis str. 168 leuA]; methylthioalkylmalate synthase (EC 2.3.3.17) [Arabidopsis thaliana MAM1, MAM2, MAM3]: acetyl-CoA + 3-methyl-2-oxobutanoate + H2O = (2S)-2-isopropylmalate + CoA
   note: natural substrates
   ids: KEGG R01213; MetaCyc 2-ISOPROPYLMALATESYN-RXN; SABIO-RK 545; BRENDA BR47381,BS353415,BS375022,BS438748
- scyllo-inosamine 4-kinase (EC 2.7.1.65): ATP + 1-amino-1-deoxy-scyllo-inositol = ADP + 1-amino-1-deoxy-scyllo-inositol 4-phosphate
   note: natural substrates
   ids: KEGG R03384; MetaCyc SCYLLO-INOSAMINE-KINASE-RXN; BRENDA BR47386
- inositol 3-kinase (EC 2.7.1.64) [Arabidopsis thaliana At5g58730]: ATP + myo-inositol = ADP + 1D-myo-inositol 3-phosphate
   note: also called "ATP:myo-inositol 1-phosphotransferase" on old nomenclature system of inositol numbering; natural substrates
   ids: KEGG R07279; MetaCyc MYO-INOSITOL-1-KINASE-RXN; BRENDA BR47388
- glutamine-pyruvate transaminase (EC 2.6.1.15); glycine-oxaloacetate transaminase (EC 2.6.1.35); glycine transaminase (EC 2.6.1.4) [Homo sapiens AADAT; Mus musculus Aadat; Arabidopsis thaliana GGAT1, GGAT2]; alanine-glyoxylate transaminase (EC 2.6.1.44) [Homo sapiens AGXT, AGXT2; Mus musculus Agxt, Agxt2; Saccharomyces cerevisiae S288C AGX1; Arabidopsis thaliana AGT2, AGT3, At3g08860, GGAT1, GGAT2, AGT1]; serine-glyoxylate transaminase (EC 2.6.1.45) [Arabidopsis thaliana AGT1]; serine-pyruvate transaminase (EC 2.6.1.51) [Homo sapiens AGXT; Mus musculus Agxt; Arabidopsis thaliana AGT1]; aromatic-amino-acid-glyoxylate transaminase (EC 2.6.1.60): L-serine + glyoxylate = 3-hydroxypyruvate + glycine
   note: natural substrates
   ids: KEGG R00588; MetaCyc SERINE--GLYOXYLATE-AMINOTRANSFERASE-RXN,SERINE-GLYOXYLATE-AMINOTRANSFERASE-RXN; SABIO-RK 987; BRENDA BR47394
- alanine-oxo-acid transaminase (EC 2.6.1.12); glutamine-pyruvate transaminase (EC 2.6.1.15); alanine-glyoxylate transaminase (EC 2.6.1.44) [Homo sapiens AGXT, AGXT2; Mus musculus Agxt, Agxt2; Saccharomyces cerevisiae S288C AGX1; Arabidopsis thaliana AGT2, AGT3, At3g08860, GGAT1, GGAT2, AGT1]; serine-pyruvate transaminase (EC 2.6.1.51) [Homo sapiens AGXT; Mus musculus Agxt; Arabidopsis thaliana AGT1]; aromatic-amino-acid transaminase (EC 2.6.1.57) [Saccharomyces cerevisiae S288C ARO8, ARO9; Escherichia coli K-12 tyrB]; phenylalanine(histidine) transaminase (EC 2.6.1.58); glutamine-phenylpyruvate transaminase (EC 2.6.1.64) [Homo sapiens KYAT1; Mus musculus Kyat1]: L-phenylalanine + pyruvate = phenylpyruvate + L-alanine
   note: natural substrates
   ids: KEGG R00692; MetaCyc 2.6.1.58-RXN; SABIO-RK 1072; BRENDA BR47420
- 4-hydroxybenzoate polyprenyltransferase (EC 2.5.1.39) [Homo sapiens COQ2, UBIAD1; Mus musculus Coq2, Ubiad1; Saccharomyces cerevisiae S288C COQ2; Escherichia coli K-12 ubiA; Arabidopsis thaliana PPT1]; 4-hydroxybenzoate geranyltransferase (EC 2.5.1.93): a polyprenyl diphosphate + 4-hydroxybenzoate = diphosphate + a 4-hydroxy-3-polyprenylbenzoate
   note: general reaction (see R05616, R07273 and R05615); 4-hydroxybenzoate geranyltransferase; natural substrates
   ids: KEGG R05000,R09040; MetaCyc RXN-8920; SABIO-RK 15707; BRENDA BR47433
- histidinol-phosphate transaminase (EC 2.6.1.9) [Saccharomyces cerevisiae S288C HIS5; Escherichia coli K-12 hisC; Arabidopsis thaliana HISN6A, HISN6B; Bacillus subtilis subsp. subtilis str. 168 hisC]: L-histidinol phosphate + 2-oxoglutarate = 3-(imidazol-4-yl)-2-oxopropyl phosphate + L-glutamate
   note: natural substrates
   ids: KEGG R03243; MetaCyc HISTAMINOTRANS-RXN; SABIO-RK 3064; BRENDA BR47443
- 3-(aryl)acryloyl-CoA:(R)-3-(aryl)lactate CoA-transferase (EC 2.8.3.17): (E)-cinnamoyl-CoA + (R)-(phenyl)lactate = (E)-cinnamate + (R)-(phenyl)lactoyl-CoA
   note: natural substrates
   ids: KEGG R07796; MetaCyc 2.8.3.17-RXN; BRENDA BR47452
- S-sulfo-L-cysteine synthase (O-acetyl-L-serine-dependent) (EC 2.5.1.144) [Arabidopsis thaliana CS26]; cysteine synthase (EC 2.5.1.47) [Saccharomyces cerevisiae S288C MET17, MCY1, HSU1; Escherichia coli K-12 cysK, cysM; Arabidopsis thaliana DES1, CYSC1, CYSD1, CYSD2, OASA1, OASC, OASB; Bacillus subtilis subsp. subtilis str. 168 cysK, ytkP]; O-acetylhomoserine aminocarboxypropyltransferase (EC 2.5.1.49) [Saccharomyces cerevisiae S288C MET17, HSU1]; O-phosphoserine sulfhydrylase (EC 2.5.1.65); cystathionine beta-synthase (EC 4.2.1.22) [Homo sapiens CBS; Mus musculus Cbs; Saccharomyces cerevisiae S288C CYS4]; pyrazolylalanine synthase (EC 4.2.1.50); L-3-cyanoalanine synthase (EC 4.4.1.9) [Arabidopsis thaliana CYSC1, CYSD1, CYSD2]: O-acetyl-L-serine + hydrogen sulfide = L-cysteine + acetate
   note: natural substrates
   ids: KEGG R00897; MetaCyc ACSERLY-RXN; SABIO-RK 1220,9651; BRENDA BR47463,BS370451
- cystathionine gamma-synthase (EC 2.5.1.48) [Saccharomyces cerevisiae S288C STR2, YML082W; Escherichia coli K-12 metB]: O4-succinyl-L-homoserine + L-cysteine = L-cystathionine + succinate
   note: natural substrates
   ids: KEGG R02508,R03260; MetaCyc O-SUCCHOMOSERLYASE-RXN; SABIO-RK 3081; BRENDA BR47465
- 4-dimethylallyltryptophan synthase (EC 2.5.1.34): dimethylallyl diphosphate + L-tryptophan = diphosphate + 4-(3-methylbut-2-enyl)-L-tryptophan
   note: natural substrates
   ids: KEGG R01657,R02943; MetaCyc TRYPTOPHAN-DIMETHYLALLYLTRANSFERASE-RXN; SABIO-RK 1792; BRENDA BR47466
- ditrans,polycis-undecaprenyl-diphosphate synthase [(2E,6E)-farnesyl-diphosphate specific] (EC 2.5.1.31) [Escherichia coli K-12 ispU];  (EC 2.5.1.M1): (2E,6E)-farnesyl diphosphate + 8 isopentenyl diphosphate = 8 diphosphate + ditrans,octacis-undecaprenyl diphosphate
   note: 8-step reaction   see R05555+R08748+R08749+R08750+R08751+R08752+R08753+R07269; natural substrates
   ids: KEGG R06447; MetaCyc RXN-8999,RXN-9138; SABIO-RK 12133; BRENDA BR47468
- riboflavin synthase (EC 2.5.1.9) [Saccharomyces cerevisiae S288C RIB5; Escherichia coli K-12 ribC; Bacillus subtilis subsp. subtilis str. 168 ribE]: 2 6,7-dimethyl-8-(1-D-ribityl)lumazine = riboflavin + 4-(1-D-ribitylamino)-5-amino-2,6-dihydroxypyrimidine
   note: natural substrates
   ids: KEGG R00066; MetaCyc RIBOFLAVIN-SYN-RXN; SABIO-RK 653; BRENDA BR47473
- heptaprenyl diphosphate synthase (EC 2.5.1.30) [Bacillus subtilis subsp. subtilis str. 168 hepS, hepT]; trifunctional (all-E)-isoprenyl diphospate synthase (EC 2.5.1.B41): (2E,6E)-farnesyl diphosphate + 4 isopentenyl diphosphate = 4 diphosphate + all-trans-heptaprenyl diphosphate
   note: 4-step reaction   see R02061+R07475+R05613+R05612; natural substrates
   ids: KEGG R09247; MetaCyc TRANS-HEXAPRENYLTRANSTRANSFERASE-RXN; SABIO-RK 13830; BRENDA BR47476
- ATP phosphoribosyltransferase (EC 2.4.2.17) [Saccharomyces cerevisiae S288C HIS1; Escherichia coli K-12 hisG; Arabidopsis thaliana HISN1A, HISN1B; Bacillus subtilis subsp. subtilis str. 168 hisG]: 1-(5-phospho-beta-D-ribosyl)-ATP + diphosphate = ATP + 5-phospho-alpha-D-ribose 1-diphosphate
   note: natural substrates
   ids: KEGG R01071; MetaCyc ATPPHOSPHORIBOSYLTRANS-RXN; BRENDA BR47479
- dTDP-dihydrostreptose-streptidine-6-phosphate dihydrostreptosyltransferase (EC 2.4.2.27): dTDP-L-dihydrostreptose + streptidine 6-phosphate = dTDP + O-(1->4)-alpha-L-dihydrostreptosyl-streptidine 6-phosphate
   note: natural substrates
   ids: KEGG R04222; MetaCyc 2.4.2.27-RXN; BRENDA BR47488
- pinosylvin synthase (EC 2.3.1.146); trihydroxystilbene synthase (EC 2.3.1.95): 3 malonyl-CoA + cinnamoyl-CoA = 4 CoA + pinosylvin + 4 CO2
   note: multi-step reaction; natural substrates, multi-step reaction
   ids: KEGG R02505; MetaCyc PINOSYLVIN-SYNTHASE-RXN; SABIO-RK 2432; BRENDA BR47494
- lycopaoctaene synthase (EC 2.5.1.148); 15-cis-phytoene synthase (EC 2.5.1.32) [Arabidopsis thaliana PSY1]: 2 geranylgeranyl diphosphate = diphosphate + prephytoene diphosphate
   note: a part of multi-step reaction (see R07916, R02065+R07270)   subsequently R07270   a part of multi-step reaction (see R10177, R02065+R04218)   a part of multi-step reaction (see R12281, R02065+R12280); natural substrates
   ids: KEGG R02065; MetaCyc 2.5.1.32-RXN; SABIO-RK 2081; BRENDA BR47500
- xanthine phosphoribosyltransferase (EC 2.4.2.22) [Escherichia coli K-12 gpt; Bacillus subtilis subsp. subtilis str. 168 xpt]; adenine phosphoribosyltransferase (EC 2.4.2.7) [Homo sapiens APRT; Mus musculus Aprt; Saccharomyces cerevisiae S288C APT1, APT2; Escherichia coli K-12 apt; Arabidopsis thaliana APT1, APT2, APT3, APT4, APT5; Bacillus subtilis subsp. subtilis str. 168 apt]; hypoxanthine phosphoribosyltransferase (EC 2.4.2.8) [Homo sapiens HPRT1; Mus musculus Hprt1; Saccharomyces cerevisiae S288C HPT1; Escherichia coli K-12 hpt; Bacillus subtilis subsp. subtilis str. 168 hprT]: XMP + diphosphate = 5-phospho-alpha-D-ribose 1-diphosphate + xanthine
   note: natural substrates
   ids: KEGG R02142; MetaCyc XANPRIBOSYLTRAN-RXN; SABIO-RK 194; BRENDA BR47505
- trans-zeatin O-beta-D-glucosyltransferase (EC 2.4.1.203): UDP-glucose + trans-zeatin = UDP + O-beta-D-glucosyl-trans-zeatin
   note: natural substrates
   ids: KEGG R02118; MetaCyc RXN-4723; SABIO-RK 9235; BRENDA BR47514
- 3-phosphoshikimate 1-carboxyvinyltransferase (EC 2.5.1.19) [Saccharomyces cerevisiae S288C ARO1; Escherichia coli K-12 aroA; Arabidopsis thaliana At2g45300; Bacillus subtilis subsp. subtilis str. 168 aroA]: phosphoenolpyruvate + 3-phosphoshikimate = phosphate + 5-O-(1-carboxyvinyl)-3-phosphoshikimate
   note: natural substrates
   ids: KEGG R03460; MetaCyc 2.5.1.19-RXN; SABIO-RK 3254; BRENDA BR47516
- trans-zeatin O-beta-D-glucosyltransferase (EC 2.4.1.203); zeatin O-beta-D-xylosyltransferase (EC 2.4.2.40): UDP-D-xylose + zeatin = UDP + O-beta-D-xylosylzeatin
   note: natural substrates
   ids: KEGG R02119; MetaCyc ZEATIN-O-BETA-D-XYLOSYLTRANSFERASE-RXN; SABIO-RK 2109,9368; BRENDA BR47530
- discadenine synthase (EC 2.5.1.24): S-adenosyl-L-methionine + N6-(DELTA2-isopentenyl)-adenine = S-methyl-5'-thioadenosine + discadenine
   note: natural substrates
   ids: KEGG R03726; MetaCyc DISCADENINE-SYNTHASE-RXN; BRENDA BR47538
- zeatin 9-aminocarboxyethyltransferase (EC 2.5.1.50): O-acetyl-L-serine + zeatin = lupinate + acetate
   note: natural substrates
   ids: KEGG R03133; MetaCyc BETA-9-CYTOKININ-ALANINE-SYNTHASE-RXN; BRENDA BR47540
- phosphoglycerol geranylgeranyltransferase (EC 2.5.1.41): geranylgeranyl diphosphate + sn-glycerol 1-phosphate = diphosphate + 3-(O-geranylgeranyl)-sn-glycerol 1-phosphate
   note: natural substrates
   ids: KEGG R04158; MetaCyc 2.5.1.41-RXN; BRENDA BR47545
- geranylgeranylglycerol-phosphate geranylgeranyltransferase (EC 2.5.1.42): geranylgeranyl diphosphate + 3-(O-geranylgeranyl)-sn-glycerol 1-phosphate = diphosphate + 2,3-bis-(O-geranylgeranyl)-sn-glycerol 1-phosphate
   note: natural substrates
   ids: KEGG R04520; MetaCyc 2.5.1.42-RXN; BRENDA BR47546,BS355325
- malate synthase (EC 2.3.3.9) [Homo sapiens CLYBL; Mus musculus Clybl; Saccharomyces cerevisiae S288C MLS1, DAL7; Escherichia coli K-12 aceB, glcB; Arabidopsis thaliana MLS]; isocitrate lyase (EC 4.1.3.1) [Saccharomyces cerevisiae S288C ICL1; Escherichia coli K-12 aceA; Arabidopsis thaliana ICL]: acetyl-CoA + glyoxylate + H2O = (S)-malate + CoA
   note: natural substrates
   ids: KEGG R00472; MetaCyc MALSYN-RXN; SABIO-RK 152; BRENDA BR47548,BS381320
- sucrose synthase (EC 2.4.1.13) [Arabidopsis thaliana SUS1, SUS2, SUS3, SUS4, SUS5, SUS6]; sucrose-phosphate synthase (EC 2.4.1.14) [Arabidopsis thaliana SPS1, SPS2, SPS3, SPS4]: UDP-alpha-D-glucose + D-fructose 6-phosphate = UDP + sucrose 6F-phosphate
   note: natural substrates
   ids: KEGG R00766,R06073; MetaCyc SUCROSE-PHOSPHATE-SYNTHASE-RXN; SABIO-RK 8678; BRENDA BR47559,BS355460
- anthranilate phosphoribosyltransferase (EC 2.4.2.18) [Saccharomyces cerevisiae S288C TRP4; Escherichia coli K-12 trpGD; Arabidopsis thaliana PAT1; Bacillus subtilis subsp. subtilis str. 168 trpD]: N-(5-phospho-D-ribosyl)-anthranilate + diphosphate = anthranilate + 5-phospho-alpha-D-ribose 1-diphosphate
   note: natural substrates
   ids: KEGG R01073; MetaCyc PRTRANS-RXN; SABIO-RK 1341; BRENDA BR47560
- dimethylallyltranstransferase (EC 2.5.1.1) [Homo sapiens FDPS, GGPS1; Mus musculus Fdps, Ggps1; Saccharomyces cerevisiae S288C ERG20, BTS1; Arabidopsis thaliana FPS1, FPS2, GGPPS1, GGPPS2, GGPP3, GGPP4, GGPP6, At2g18620, At3g14510, GGPPS9, At3g20160, At3g29430]; (2E,6E)-farnesyl diphosphate synthase (EC 2.5.1.10) [Homo sapiens FDPS, GGPS1; Mus musculus Fdps, Ggps1; Saccharomyces cerevisiae S288C ERG20, BTS1; Escherichia coli K-12 ispA; Arabidopsis thaliana FPS1, FPS2, GGPPS1, GGPPS2, GGPP3, GGPP4, GGPP6, At2g18620, At3g14510, GGPPS9, At3g20160, At3g29430; Bacillus subtilis subsp. subtilis str. 168 ispA]; geranylgeranyl diphosphate synthase (EC 2.5.1.29) [Homo sapiens GGPS1; Mus musculus Ggps1; Saccharomyces cerevisiae S288C BTS1; Arabidopsis thaliana GGPPS1, GGPPS2, GGPP3, GGPP4, GGPP6, At2g18620, At3g14510, GGPPS9, At3g20160, At3g29430, At3g32040, SPS1]: geranyl diphosphate + isopentenyl diphosphate = diphosphate + (2E,6E)-farnesyl diphosphate
   note: natural substrates
   ids: KEGG R02003; MetaCyc FPPSYN-RXN; SABIO-RK 2041; BRENDA BR47562
- dimethylallyltranstransferase (EC 2.5.1.1) [Homo sapiens FDPS, GGPS1; Mus musculus Fdps, Ggps1; Saccharomyces cerevisiae S288C ERG20, BTS1; Arabidopsis thaliana FPS1, FPS2, GGPPS1, GGPPS2, GGPP3, GGPP4, GGPP6, At2g18620, At3g14510, GGPPS9, At3g20160, At3g29430]; (2E,6E)-farnesyl diphosphate synthase (EC 2.5.1.10) [Homo sapiens FDPS, GGPS1; Mus musculus Fdps, Ggps1; Saccharomyces cerevisiae S288C ERG20, BTS1; Escherichia coli K-12 ispA; Arabidopsis thaliana FPS1, FPS2, GGPPS1, GGPPS2, GGPP3, GGPP4, GGPP6, At2g18620, At3g14510, GGPPS9, At3g20160, At3g29430; Bacillus subtilis subsp. subtilis str. 168 ispA]; geranylgeranyl diphosphate synthase (EC 2.5.1.29) [Homo sapiens GGPS1; Mus musculus Ggps1; Saccharomyces cerevisiae S288C BTS1; Arabidopsis thaliana GGPPS1, GGPPS2, GGPP3, GGPP4, GGPP6, At2g18620, At3g14510, GGPPS9, At3g20160, At3g29430, At3g32040, SPS1]; chrysanthemyl diphosphate synthase (EC 2.5.1.67); lavandulyl diphosphate synthase (EC 2.5.1.69): dimethylallyl diphosphate + isopentenyl diphosphate = diphosphate + geranyl diphosphate
   note: natural substrates
   ids: KEGG R01658; MetaCyc GPPSYN-RXN; SABIO-RK 1793; BRENDA BR47563
-  (EC 2.5.1); geranylgeranyl diphosphate synthase (EC 2.5.1.29) [Homo sapiens GGPS1; Mus musculus Ggps1; Saccharomyces cerevisiae S288C BTS1; Arabidopsis thaliana GGPPS1, GGPPS2, GGPP3, GGPP4, GGPP6, At2g18620, At3g14510, GGPPS9, At3g20160, At3g29430, At3g32040, SPS1]: (2E,6E)-farnesyl diphosphate + isopentenyl diphosphate = diphosphate + geranylgeranyl diphosphate
   note: natural substrates
   ids: KEGG R02061,R05555; MetaCyc FARNESYLTRANSTRANSFERASE-RXN,RXN0-5180; SABIO-RK 2078; BRENDA BR47565
- polyneuridine-aldehyde esterase (EC 3.1.1.78): polyneuridine aldehyde + H2O = 16-epivellosimine + CO2 + methanol
   note: natural substrates, generic, polymer
   ids: KEGG R05825; MetaCyc 3.1.1.78-RXN; BRENDA BR47579
- proclavaminate amidinohydrolase (EC 3.5.3.22): amidinoproclavaminate + H2O = proclavaminate + urea
   note: pah gene; natural substrates
   ids: KEGG R05357; MetaCyc 3.5.3.22-RXN; BRENDA BR47584
- myrcene synthase (EC 4.2.3.15) [Arabidopsis thaliana TPS24, TPS10]; (R)-limonene synthase (EC 4.2.3.20): geranyl diphosphate = (R)-limonene + diphosphate
   note: natural substrates
   ids: KEGG R06120; MetaCyc 4.2.3.20-RXN; BRENDA BR47586
- (carboxyethyl)arginine beta-lactam-synthase (EC 6.3.3.4): ATP + L-N2-(2-carboxyethyl)arginine = AMP + diphosphate + deoxyamidinoproclavaminate
   note: beta-lactam synthase; natural substrates
   ids: KEGG R05467; MetaCyc 6.3.3.4-RXN; BRENDA BR47589
- methionine adenosyltransferase (EC 2.5.1.6) [Homo sapiens MAT1A, MAT2A; Mus musculus Mat1a, Mat2a; Saccharomyces cerevisiae S288C SAM1, SAM2; Escherichia coli K-12 metK; Arabidopsis thaliana SAM1, SAM2, METK3, METK4; Bacillus subtilis subsp. subtilis str. 168 metK]: ATP + L-methionine + H2O = phosphate + diphosphate + S-adenosyl-L-methionine
   note: possibly intermediate (triphosphate, see [CPD:C00536]); natural substrates
   ids: KEGG R00177; MetaCyc S-ADENMETSYN-RXN; SABIO-RK 96; BRENDA BR47590
- no enzyme assigned; 3-isopropylmalate dehydrogenase (EC 1.1.1.85) [Saccharomyces cerevisiae S288C LEU2; Escherichia coli K-12 leuB; Arabidopsis thaliana IMDH1, IMDH2, IMDH3; Bacillus subtilis subsp. subtilis str. 168 leuB]: (2R,3S)-3-isopropylmalate + NAD+ = (2S)-2-isopropyl-3-oxosuccinate + NADH + H+
   note: subsequently R01652; natural substrates
   ids: KEGG R04426; MetaCyc 3-ISOPROPYLMALDEHYDROG-RXN; BRENDA BR47597,BS371258,BS373119
- glucose 1-dehydrogenase (PQQ, quinone) (EC 1.1.5.2) [Escherichia coli K-12 gcd]; glucose 1-dehydrogenase (FAD, quinone) (EC 1.1.5.9): D-glucose + ubiquinone = D-glucono-1,5-lactone + ubiquinol
   note: natural substrates
   ids: KEGG R06620; MetaCyc RXN0-6373; BRENDA BR47599,BS370875,BS439425
- clavaminate synthase (EC 1.14.11.21): deoxyamidinoproclavaminate + 2-oxoglutarate + O2 = amidinoproclavaminate + succinate + CO2
   note:    see R05468, R05469; natural substrates
   ids: KEGG R05466; MetaCyc 1.14.11.21-RXN; BRENDA BR47603
- clavaminate synthase (EC 1.14.11.21): proclavaminate + 2-oxoglutarate + O2 = dihydroclavaminate + succinate + CO2 + H2O
   note: see R05466, R05469; natural substrates
   ids: KEGG R05468; MetaCyc RXN-6266; BRENDA BR47604
- clavaminate synthase (EC 1.14.11.21): dihydroclavaminate + 2-oxoglutarate + O2 = clavaminate + succinate + CO2 + H2O
   note: see R05467, R05468; natural substrates
   ids: KEGG R05469; MetaCyc RXN-6267; BRENDA BR47605
- aminocyclopropanecarboxylate oxidase (EC 1.14.17.4) [Arabidopsis thaliana ACO1, ACO2, At1g12010, ACO4, At1g77330]: 1-aminocyclopropane-1-carboxylate + ascorbate + O2 = ethene + cyanide + dehydroascorbate + CO2 + 2 H2O
   note: natural substrates
   ids: KEGG R07214; MetaCyc ETHYL-RXN; SABIO-RK 7762; BRENDA BR47609
- 4-hydroxy-3-methylbut-2-en-1-yl diphosphate reductase (EC 1.17.7.4) [Escherichia coli K-12 ispH; Arabidopsis thaliana ISPH; Bacillus subtilis subsp. subtilis str. 168 ispH]: isopentenyl diphosphate + 2 oxidized ferredoxin [iron-sulfur] cluster + H2O = (E)-4-hydroxy-3-methylbut-2-en-1-yl diphosphate + 2 reduced ferredoxin [iron-sulfur] cluster + 2 H+
   note: natural substrates, generic, protein
   ids: KEGG R05884; MetaCyc ISPH2-RXN; BRENDA BR47611
- (E)-4-hydroxy-3-methylbut-2-enyl-diphosphate synthase (ferredoxin) (EC 1.17.7.1) [Arabidopsis thaliana ISPG]: (E)-4-hydroxy-3-methylbut-2-en-1-yl diphosphate + H2O + oxidized ferredoxin = 2-C-methyl-D-erythritol 2,4-cyclodiphosphate + reduced ferredoxin + 2 H+
   note: natural substrates, generic, protein
   ids: KEGG R08689; MetaCyc RXN0-882; BRENDA BR47612
- (+)-trans-carveol dehydrogenase (EC 1.1.1.275): (+)-trans-carveol + NAD+ = (+)-(S)-carvone + NADH + H+
   note: natural substrates
   ids: KEGG R06117; MetaCyc RXN-9397; BRENDA BR47616
- 3,8-divinyl protochlorophyllide a 8-vinyl-reductase (NADPH) (EC 1.3.1.75) [Arabidopsis thaliana DVR]: protochlorophyllide a + NADP+ = 3,8-divinyl protochlorophyllide a + NADPH + H+
   note: natural substrates
   ids: KEGG R06896; MetaCyc RXN1F-72; BRENDA BR47624
- nicotianamine synthase (EC 2.5.1.43) [Arabidopsis thaliana NAS1, NAS2, NAS3, NAS4]: 3 S-adenosyl-L-methionine = 3 S-methyl-5'-thioadenosine + nicotianamine
   note: multi-step reaction; natural substrates, multi-step reaction
   ids: KEGG R00075; MetaCyc 2.5.1.43-RXN; BRENDA BR47667
- 3-deoxy-7-phosphoheptulonate synthase (EC 2.5.1.54) [Saccharomyces cerevisiae S288C ARO3, ARO4; Escherichia coli K-12 aroF, aroG, aroH; Arabidopsis thaliana DHS1, DHS2; Bacillus subtilis subsp. subtilis str. 168 aroA]; 3-deoxy-8-phosphooctulonate synthase (EC 2.5.1.55) [Escherichia coli K-12 kdsA; Arabidopsis thaliana KDSA1, KDSA2]: phosphoenolpyruvate + D-erythrose 4-phosphate + H2O = 3-deoxy-D-arabino-hept-2-ulosonate 7-phosphate + phosphate
   note: multi-step reaction; natural substrates, multi-step reaction
   ids: KEGG R01826; MetaCyc DAHPSYN-RXN; SABIO-RK 1910; BRENDA BR47668,BS410936
- chlorophyll synthase (EC 2.5.1.62) [Arabidopsis thaliana CHLG]: chlorophyllide a + phytyl diphosphate = chlorophyll a + diphosphate
   note: natural substrates
   ids: KEGG R06284; MetaCyc RXN1F-66; BRENDA BR47669
- aspartate transaminase (EC 2.6.1.1) [Homo sapiens GOT1L1, GOT1, GOT2; Mus musculus Got1l1, Got1, Got2; Saccharomyces cerevisiae S288C AAT2, AAT1; Escherichia coli K-12 aspC; Arabidopsis thaliana ASP1, ASP2, ASP3, ASP4, ASP5, PAT; Bacillus subtilis subsp. subtilis str. 168 aspB, yhdR]; 4-aminobutyrate-2-oxoglutarate transaminase (EC 2.6.1.19) [Homo sapiens ABAT; Mus musculus Abat; Saccharomyces cerevisiae S288C UGA1; Escherichia coli K-12 gabT, puuE; Bacillus subtilis subsp. subtilis str. 168 gabT]; alanine transaminase (EC 2.6.1.2) [Homo sapiens GPT, GPT2; Mus musculus Gpt, Gpt2; Saccharomyces cerevisiae S288C ALT1; Escherichia coli K-12 alaA, alaC; Arabidopsis thaliana ALAAT1, ALAAT2, GGAT1, GGAT2]; 2-aminoadipate transaminase (EC 2.6.1.39) [Homo sapiens AADAT; Mus musculus Aadat; Saccharomyces cerevisiae S288C ARO8]; branched-chain-amino-acid transaminase (EC 2.6.1.42) [Homo sapiens BCAT1, BCAT2; Mus musculus Bcat1, Bcat2; Saccharomyces cerevisiae S288C BAT1, BAT2; Escherichia coli K-12 ilvE; Arabidopsis thaliana BCAT1, BCAT2, BCAT3, BCAT5, BCAT6; Bacillus subtilis subsp. subtilis str. 168 ilvE, ilvK]; tyrosine transaminase (EC 2.6.1.5) [Homo sapiens TAT; Mus musculus Tat; Arabidopsis thaliana ISS1, TAT]; aromatic-amino-acid transaminase (EC 2.6.1.57) [Saccharomyces cerevisiae S288C ARO8, ARO9; Escherichia coli K-12 tyrB]; cysteine-conjugate transaminase (EC 2.6.1.75); aspartate-prephenate aminotransferase (EC 2.6.1.78) [Arabidopsis thaliana PAT]; glutamate-prephenate aminotransferase (EC 2.6.1.79) [Arabidopsis thaliana PAT]: L-aspartate + 2-oxoglutarate = oxaloacetate + L-glutamate
   note: natural substrates
   ids: KEGG R00355; MetaCyc ASPAMINOTRANS-RXN,RXN-13697; SABIO-RK 825; BRENDA BR47671,BS377429
- dTDP-4-amino-4,6-dideoxy-D-glucose transaminase (EC 2.6.1.33); dTDP-4-amino-4,6-dideoxy-alpha-D-glucopyranose transaminase (EC 2.6.1.B6): dTDP-4-amino-4,6-dideoxy-alpha-D-glucose + 2-oxoglutarate = dTDP-4-dehydro-6-deoxy-alpha-D-glucose + L-glutamate
   note: natural substrates
   ids: KEGG R02773; MetaCyc 2.6.1.33-RXN; SABIO-RK 2650; BRENDA BR47685
- aspartate transaminase (EC 2.6.1.1) [Homo sapiens GOT1L1, GOT1, GOT2; Mus musculus Got1l1, Got1, Got2; Saccharomyces cerevisiae S288C AAT2, AAT1; Escherichia coli K-12 aspC; Arabidopsis thaliana ASP1, ASP2, ASP3, ASP4, ASP5, PAT; Bacillus subtilis subsp. subtilis str. 168 aspB, yhdR]; 2-aminoadipate transaminase (EC 2.6.1.39) [Homo sapiens AADAT; Mus musculus Aadat; Saccharomyces cerevisiae S288C ARO8]; aromatic-amino-acid transaminase (EC 2.6.1.57) [Saccharomyces cerevisiae S288C ARO8, ARO9; Escherichia coli K-12 tyrB]; kynurenine-oxoglutarate transaminase (EC 2.6.1.7) [Homo sapiens AADAT, GOT2, KYAT1, KYAT3; Mus musculus Aadat, Got2, Kyat1, Kyat3; Saccharomyces cerevisiae S288C ARO9, BNA3]: L-2-aminoadipate + 2-oxoglutarate = 2-oxoadipate + L-glutamate
   note: natural substrates
   ids: KEGG R01939; MetaCyc 2-AMINOADIPATE-AMINOTRANSFERASE-RXN; SABIO-RK 1992; BRENDA BR47689,BS356308
- alanine transaminase (EC 2.6.1.2) [Homo sapiens GPT, GPT2; Mus musculus Gpt, Gpt2; Saccharomyces cerevisiae S288C ALT1; Escherichia coli K-12 alaA, alaC; Arabidopsis thaliana ALAAT1, ALAAT2, GGAT1, GGAT2]; glycine transaminase (EC 2.6.1.4) [Homo sapiens AADAT; Mus musculus Aadat; Arabidopsis thaliana GGAT1, GGAT2]; branched-chain-amino-acid transaminase (EC 2.6.1.42) [Homo sapiens BCAT1, BCAT2; Mus musculus Bcat1, Bcat2; Saccharomyces cerevisiae S288C BAT1, BAT2; Escherichia coli K-12 ilvE; Arabidopsis thaliana BCAT1, BCAT2, BCAT3, BCAT5, BCAT6; Bacillus subtilis subsp. subtilis str. 168 ilvE, ilvK]; alanine-glyoxylate transaminase (EC 2.6.1.44) [Homo sapiens AGXT, AGXT2; Mus musculus Agxt, Agxt2; Saccharomyces cerevisiae S288C AGX1; Arabidopsis thaliana AGT2, AGT3, At3g08860, GGAT1, GGAT2, AGT1]; 5-aminovalerate transaminase (EC 2.6.1.48) [Escherichia coli K-12 gabT]; aromatic-amino-acid-glyoxylate transaminase (EC 2.6.1.60); kynurenine-oxoglutarate transaminase (EC 2.6.1.7) [Homo sapiens AADAT, GOT2, KYAT1, KYAT3; Mus musculus Aadat, Got2, Kyat1, Kyat3; Saccharomyces cerevisiae S288C ARO9, BNA3]: glycine + 2-oxoglutarate = glyoxylate + L-glutamate
   note: natural substrates
   ids: KEGG R00372; MetaCyc GLYCINE-AMINOTRANSFERASE-RXN; SABIO-RK 839; BRENDA BR47690